Compound: Cholesta-3,5-dien-7-one
KEGG compound C15357

## Properties
Formula: C27H42O
Exact mass: 382.3236
Mol weight: 382.6218

## Cross-references
CAS: 567-72-6
PubChem: 17396354
ChEBI: 79859
NIKKAJI: J46.687E
